Regulon: dsdC regulon
Organism: Escherichia coli str. K-12 substr. MG1655
Source: Abasy Atlas
Regulator gene: b2364, DNA-binding transcriptional dual regulator DsdC

Activated targets (2):
- dsdA (b2366), D-serine ammonia-lyase: strong evidence
- dsdX (b2365), D-serine transporter: strong evidence

Repressed targets (1):
- dsdC (b2364), DsdC DNA-binding transcriptional dual regulator: strong evidence
